# Advanced glycation end-products (AGE/RAGE)
Organism: Homo sapiens
Source: NetPath pathway

Members (95):
1. AGER, AIFM1, AK2, AKT1, ALPL, AP2A1, ASAH2, ATF2, CAMK4, CASP3, CASP7, CASP8, CASP9, CCND1, CCNE1, CDC42, CDK2, CDKN1B, CHUK, CYBA, CYCS, DDIT3, DIAPH1, EGFR, EZR, FOXO1, FOXO3, FOXO4, GRB2, HIF1A, HMGB1, HRAS, IKBKB, IRAK4, IRS1, JAK2, JUN, MAP2K1, MAP2K2, MAP2K6, MAPK1, MAPK14, MAPK3, MAPK7, MAPK8, MAPK9, MMP13, MMP14, MMP2, MMP7
2. MMP9, MSN, MT-CO2, MYD88, NCF1, NFE2L2, NFKB1, NFKBIA, NOS3, NOX1, PDX1, PIP5K1C, PLA2G4A, PRKCA, PRKCB, PRKCD, PRKCZ, PRKG1, PTGS2, PTK2, PTPN11, RAC1, RAF1, RDX, RELA, RHOA, ROCK1, RPS6KA1, SCAP, SHC1, SLC9A1, SMAD1, SMAD2, SMAD3, SOD1, SP1, SPHK1, SRC, STAT1, STAT3, STAT5A, STAT5B, TIRAP, TRIB3, XDH